MNXR197556: reaction in the MetaNetX namespace

Reaction: UDP + glucosyl-(heptosyl)2-Kdo2-lipid A + H(+) = alpha-Hep-(1->3)-alpha-Hep-(1->5)-[alpha-Kdo-(2->4)]-alpha-Kdo-(2->6)-lipid A (E. coli) + UDP-alpha-D-glucose
Mass and charge balanced.
Compounds:
- UDP (MNXM1102128; chebi:58223), C9H11N2O12P2, charge -3, SMILES O=C1C=CN([C@@H]2O[C@H](COP(=O)([O-])OP(=O)([O-])[O-])[C@@H](O)[C@H]2O)C(=O)N1
- glucosyl-(heptosyl)2-Kdo2-lipid A (MNXM1371608; metacycM:CPD0-932), C130H230N2O56P2, charge -6, SMILES CCCCCCCCCCCCCC(=O)O[C@H](CCCCCCCCCCC)CC(=O)O[C@@H]1[C@@H](NC(=O)C[C@@H](CCCCCCCCCCC)OC(=O)CCCCCCCCCCC)[C@H](OC[C@H]2O[C@H](OP(=O)([O-])[O-])[C@H](NC(=O)C[C@H](O)CCCCCCCCCCC)[C@@H](OC(=O)C[C@H](O)CCCCCCCCCCC)[C@@H]2O)O[C@H](CO[C@]2(C(=O)[O-])C[C@@H](O[C@]3(C(=O)[O-])C[C@@H](O)[C@@H](O)[C@@H]([C@H](O)CO)O3)[C@@H](O[C@H]3O[C@H]([C@@H](O)CO)[C@@H](O)[C@H](O[C@H]4O[C@H]([C@H](O)CO)[C@@H](O)[C@H](O[C@H]5O[C@H](CO)[C@@H](O)[C@H](O)[C@H]5O)[C@@H]4O)[C@@H]3O)[C@@H]([C@H](O)CO)O2)[C@H]1OP(=O)([O-])[O-]
- H(+) (MNXM1; mnx:PROTON), H, charge 1, SMILES [H+]
- alpha-Hep-(1->3)-alpha-Hep-(1->5)-[alpha-Kdo-(2->4)]-alpha-Kdo-(2->6)-lipid A (E. coli) (MNXM1363945; metacycM:CPD0-930), C124H220N2O51P2, charge -6, SMILES CCCCCCCCCCCCCC(=O)O[C@H](CCCCCCCCCCC)CC(=O)O[C@@H]1[C@@H](NC(=O)C[C@@H](CCCCCCCCCCC)OC(=O)CCCCCCCCCCC)[C@H](OC[C@H]2O[C@H](OP(=O)([O-])[O-])[C@H](NC(=O)C[C@H](O)CCCCCCCCCCC)[C@@H](OC(=O)C[C@H](O)CCCCCCCCCCC)[C@@H]2O)O[C@H](CO[C@]2(C(=O)[O-])C[C@@H](O[C@]3(C(=O)[O-])C[C@@H](O)[C@@H](O)[C@@H]([C@H](O)CO)O3)[C@@H](O[C@H]3O[C@H]([C@@H](O)CO)[C@@H](O)[C@H](O[C@H]4O[C@H]([C@H](O)CO)[C@@H](O)[C@H](O)[C@@H]4O)[C@@H]3O)[C@@H]([C@H](O)CO)O2)[C@H]1OP(=O)([O-])[O-]
- UDP-alpha-D-glucose (MNXM1364019; chebi:58885), C15H22N2O17P2, charge -2, SMILES O=C1C=CN([C@@H]2O[C@H](COP(=O)([O-])OP(=O)([O-])O[C@H]3O[C@H](CO)[C@@H](O)[C@H](O)[C@H]3O)[C@@H](O)[C@H]2O)C(=O)N1
EC numbers: 2.4.1.M73

The same reaction in each source database:
- MetaCyc RXN0-5120: UDP-alpha-D-glucose + alpha-Hep-(1->3)-alpha-Hep-(1->5)-[alpha-Kdo-(2->4)]-alpha-Kdo-(2->6)-lipid A (E. coli) => glucosyl-(heptosyl)2-Kdo2-lipid A + UDP + H+
